Protein lipoylation via endogenous pathway in Escherichia coli O8 (strain IAI1)

Class: Protein modification

Sub-pathway: protein N(6)-(lipoyl)lysine from octanoyl-[acyl-carrier-protein]
Step 1 of 2: Octanoyltransferase, gene lipB (ECIAI1_0613), UniProt B7M5F7, EC 2.3.1.181
  octanoyl-[ACP] + L-lysyl-[protein] = N(6)-octanoyl-L-lysyl-[protein] + holo-[ACP] + H(+) [RHEA:17665]
  Location: Cytoplasm
  Evidence for the pathway: by sequence model
Step 2 of 2: Lipoyl synthase, gene lipA (ECIAI1_0611), UniProt B7M5F5, EC 2.8.1.8
  [[Fe-S] cluster scaffold protein carrying a second [4Fe-4S](2+) cluster] + N(6)-octanoyl-L-lysyl-[protein] + 2 oxidized [2Fe-2S]-[ferredoxin] + 2 S-adenosyl-L-methionine + 4 H(+) = [[Fe-S] cluster scaffold protein] + N(6)-[(R)-dihydrolipoyl]-L-lysyl-[protein] + 4 Fe(3+) + 2 hydrogen sulfide + 2 5'-deoxyadenosine + 2 L-methionine + 2 reduced [2Fe-2S]-[ferredoxin] [RHEA:16585]
  Cofactors: [4Fe-4S] cluster
  Location: Cytoplasm
  Evidence for the pathway: by sequence model
